# rplY

Organism: Escherichia coli K-12 MG1655
Source: RegulonDB 14.5
Location: 2282517-2282801, forward strand
Promoter sequences: the transcription start is the capital letter

Genes in order:
1. rplY (b2185): 50S ribosomal subunit protein L25

Transcription units:
- rplY, from promoter rplVp (sigma70), start -77 from rplY, sequence attacgcggttaatggtagttttgattgatgtataaggcgattgagtatagaatctcgccCgcttttgcatacgcaaagca; repressed by DksA-ppGpp, RplY; ends at a mapped terminator. Weak evidence, PMID 2034228, 25749694.
